Gene alterations in the pathways more frequently altered in primary lung adenocarcinoma lacking targetable driver alterations in the RTK/RAS/RAF pathway
Refining treatment strategies for non-small cell lung cancer lacking actionable mutations: insights from multi-omics studies. Andrea Rocca, et al. Br J Cancer. 2025 Aug 23;133(10). PMC12603130, F2

Figure downloaded from cBioPortal, representing data from the TCGA PanCancer Atlas case series, excluding cases with mutations in EGFR, ERBB2, MET, KRAS, BRAF, or fusions of ALK, NTRK1-3, RET, ROS1 (any alterations reported for these genes are represented exclusively by CNAs)

Possible Homo sapiens genes, matched automatically to the figure's text: MTOR, EGFR, ERBB2, ERBB3, ERBB4, PDGFRA, PTEN, FGFR1, FGFR2, FGFR3, FGFR4, KIT, IGF1R, INPP4B, RET, ROS1, ALK, FLT3, CBL, SOS1, NF1, RASA1, AKT2, AKT3, TSC1, STK11, PTPN11, RIT1, TSC2, RAC1, MAPK1, MAP2K1, CDKN2A, MDM2, CCND1, RB1, CCNE1, E2F3, CDKN1A, ATM, TP53, FBXW7, RICTOR, KEAP1, CUL3
